Pathway: L-methionine biosynthesis via salvage pathway
Organism: Cronobacter sakazakii (strain ATCC BAA-894) (Enterobacter sakazakii)

Class: Amino-acid biosynthesis

Sub-pathway: S-methyl-5-thio-alpha-D-ribose 1-phosphate from S-methyl-5'-thioadenosine (hydrolase route)
Step 1 of 2: 5'-methylthioadenosine/S-adenosylhomocysteine nucleosidase, gene mtnN (ESA_03181), UniProt A7MGS5, EC 3.2.2.9
  S-adenosyl-L-homocysteine + H2O = S-(5-deoxy-D-ribos-5-yl)-L-homocysteine + adenine [RHEA:17805]
  S-methyl-5'-thioadenosine + H2O = 5-(methylsulfanyl)-D-ribose + adenine [RHEA:13617]
  5'-deoxyadenosine + H2O => 5-deoxy-D-ribose + adenine [RHEA:29859]
  Evidence for the pathway: by sequence model
Step 2 of 2: Methylthioribose kinase, gene mtnK (ESA_00811), UniProt A7MKY0, EC 2.7.1.100
  5-(methylsulfanyl)-D-ribose + ATP = 5-(methylsulfanyl)-alpha-D-ribose 1-phosphate + ADP + H(+) [RHEA:22312]
  Evidence for the pathway: by sequence model

Sub-pathway: L-methionine from S-methyl-5-thio-alpha-D-ribose 1-phosphate
Step 1 of 6: Methylthioribose-1-phosphate isomerase, gene mtnA (ESA_00812), UniProt A7MKX3, EC 5.3.1.23
  5-(methylsulfanyl)-alpha-D-ribose 1-phosphate = 5-(methylsulfanyl)-D-ribulose 1-phosphate [RHEA:19989]
  Evidence for the pathway: by sequence model
Step 2 of 6: Methylthioribulose-1-phosphate dehydratase, gene mtnB (ESA_02724), UniProt A7MK09, EC 4.2.1.109
  5-(methylsulfanyl)-D-ribulose 1-phosphate = 5-methylsulfanyl-2,3-dioxopentyl phosphate + H2O [RHEA:15549]
  Cofactors: Zn(2+)
  Function: Catalyzes the dehydration of methylthioribulose-1-phosphate (MTRu-1-P) into 2,3-diketo-5-methylthiopentyl-1-phosphate (DK-MTP-1-P).
  Evidence for the pathway: by sequence model
Step 3 of 6: Enolase-phosphatase E1, gene mtnC (ESA_02725), UniProt A7MK11, EC 3.1.3.77
  5-methylsulfanyl-2,3-dioxopentyl phosphate + H2O = 1,2-dihydroxy-5-(methylsulfanyl)pent-1-en-3-one + phosphate [RHEA:21700]
  Cofactors: Mg(2+)
  Evidence for the pathway: by sequence model
Step 4 of 6: Enolase-phosphatase E1, gene mtnC (ESA_02725), UniProt A7MK11, EC 3.1.3.77
  5-methylsulfanyl-2,3-dioxopentyl phosphate + H2O = 1,2-dihydroxy-5-(methylsulfanyl)pent-1-en-3-one + phosphate [RHEA:21700]
  Cofactors: Mg(2+)
  Function: Bifunctional enzyme that catalyzes the enolization of 2,3-diketo-5-methylthiopentyl-1-phosphate (DK-MTP-1-P) into the intermediate 2-hydroxy-3-keto-5-methylthiopentenyl-1-phosphate (HK-MTPenyl-1-P), which is then dephosphorylated to form the acireductone 1,2-dihydroxy-3-keto-5-methylthiopentene (DHK-MTPene).
  Evidence for the pathway: by sequence model
Step 5 of 6: Acireductone dioxygenase, gene mtnD (ESA_02726), UniProt A7MK12, EC 1.13.11.54, 1.13.11.53
  1,2-dihydroxy-5-(methylsulfanyl)pent-1-en-3-one + O2 = 3-(methylsulfanyl)propanoate + CO + formate + 2 H(+) [RHEA:14161]
  1,2-dihydroxy-5-(methylsulfanyl)pent-1-en-3-one + O2 = 4-methylsulfanyl-2-oxobutanoate + formate + 2 H(+) [RHEA:24504]
  Cofactors: Fe(2+), Ni(2+)
  Function: Catalyzes 2 different reactions between oxygen and the acireductone 1,2-dihydroxy-3-keto-5-methylthiopentene (DHK-MTPene) depending upon the metal bound in the active site. Fe-containing acireductone dioxygenase (Fe-ARD) produces formate and 2-keto-4-methylthiobutyrate (KMTB), the alpha-ketoacid precursor of methionine in the methionine recycle pathway. Ni-containing acireductone dioxygenase (Ni-ARD) produces methylthiopropionate, carbon monoxide and formate, and does not lie on the methionine recycle pathway.
  Evidence for the pathway: by sequence model
